# CEBPB (CCAAT enhancer binding protein beta) (part 2 of 2)

Organism: Homo sapiens
Source: CollecTRI2
Regulator class: DNA-binding transcription factor
Content: signed links from curated resources and from text mining of abstracts (ExTRI2); counts in brackets are statements of an increase or a decrease

Activated targets, continued:
- PDK4: ExTRI2, NTNU Curated (8 up, 0 down); PMID 21586575
- PHLPP2: ExTRI2 (2 up, 0 down); PMID 26868909
- PI3: ExTRI2, NTNU Curated (5 up, 0 down); PMID 18056453, 33762327
- PIM1: ExTRI2; PMID 36248187
- PKM: ExTRI2; PMID 24450392
- PLA2G1B: ExTRI2; PMID 9851699
- PLA2G2A: ExTRI2; PMID 12562859, 19850938
- PLA2G4A: ExTRI2; PMID 23549331
- PLAC1: ExTRI2, TRRUST, GEREDB; PMID 19652226
- PLAT: ExTRI2; PMID 12164863
- PLD1: ExTRI2, GEREDB (2 up, 0 down); PMID 19950202
- PLG: ExTRI2 (2 up, 0 down); PMID 15613028
- POMC: ExTRI2 (2 up, 0 down); PMID 14576184
- POU1F1: ExTRI2; PMID 27812542
- POU2F1: ExTRI2; PMID 8455626, 36374849
- POU5F1: ExTRI2, TFactS; PMID 32189359
- PPARG: ExTRI2, SIGNOR, NTNU Curated (101 up, 6 down); PMID 7557387, 16431920, 10862621, 22473998, 22610404, 23934183, 9950217, 18694725 and 74 more
- PPARGC1A: ExTRI2, NTNU Curated (13 up, 4 down); PMID 18467525, 19491401, 23564453, 24353183, 35358514, 17584738, 28315329, 28482072 and 1 more
- PPP3CA: ExTRI2; PMID 21292824
- PRDM1: ExTRI2, TRRUST (3 up, 0 down); PMID 19717648, 33163250
- PRKAR2B: ExTRI2, GEREDB (2 up, 0 down); PMID 12086590
- PRKCZ: ExTRI2; PMID 8524286
- PRL: ExTRI2, TRRUST, TFactS, NTNU Curated, DoRothEA_A (4 up, 2 down); PMID 10455153, 16227626, 26566865, 24248464, 35358514, 33232782, 27147263, 11773445
- PRLR: ExTRI2, GEREDB, NTNU Curated (7 up, 0 down); PMID 16651265, 21670145, 9748306, 36187116, 25193864, 12456789, 28423697, 27564112
- PRMT1: ExTRI2; PMID 30530593, 32245889
- PROM1: ExTRI2; PMID 31042624, 32189359
- PRSS50: ExTRI2, TRRUST, GEREDB (3 up, 0 down); PMID 18462069
- PSG6: NTNU Curated (2 up, 0 down); PMID 7646815
- PTGER4: ExTRI2, NTNU Curated (2 up, 0 down); PMID 16061473, 19347285
- PTGES: ExTRI2 (3 up, 1 down); PMID 23893854, 22260630, 26566865, 28302135, 12023384
- PTGFR: ExTRI2; PMID 24607812
- PTGS2: ExTRI2, HTRI, TRRUST, TFactS, NTNU Curated, DoRothEA_A (135 up, 10 down); PMID 18367585, 10956548, 16820889, 18294142, 18820298, 16699180, 17556653, 7559624 and 81 more
- PTK2: ExTRI2, GOA (2 up, 0 down); PMID 25472717
- PTK2B: ExTRI2, GEREDB (2 up, 0 down); PMID 18198130
- PTP4A1: ExTRI2; PMID 10422195
- PTPN14: ExTRI2; PMID 36898991
- RAD51: ExTRI2 (2 up, 0 down); PMID 33966038, 35954347
- RAF1: ExTRI2; PMID 10652293
- RARA: ExTRI2; PMID 25523142
- RBPJ: ExTRI2; PMID 23775085
- RCAN1: GEREDB, NTNU Curated; PMID 20371871
- RELA: ExTRI2, GEREDB (3 up, 0 down); PMID 16850160, 31724445, 31686316, 30071524
- RETN (resistin): TFactS; PMID 19126543
- RGS4: ExTRI2, NTNU Curated (2 up, 0 down); PMID 20630860
- RIPK3: ExTRI2; PMID 37970714
- RMRP: ExTRI2; PMID 34266953
- RNF145: ExTRI2 (3 up, 0 down); PMID 35365168
- RSF1: ExTRI2 (2 up, 0 down); PMID 33496909
- RSPO2: ExTRI2; PMID 27374772
- RTN4: ExTRI2; PMID 31358770
- RUNX2: ExTRI2, NTNU Curated (14 up, 9 down); PMID 21302301, 17579210, 21612856, 25105964, 25802132, 20197312, 24885110, 24891508 and 3 more
- RXRA: ExTRI2; PMID 25523142, 25664019
- S100A4 (S100 calcium binding protein A4): ExTRI2 (3 up, 0 down); PMID 25738360
- S100A8: ExTRI2 (9 up, 0 down); PMID 22728165, 30664211, 33748944, 22011580, 9325272
- S100A9: ExTRI2, HTRI, TRRUST, SIGNOR, DoRothEA_A (7 up, 0 down); PMID 9706399, 23741337, 23563247, 38008395
- SAA1: ExTRI2, TRRUST, TFactS, DoRothEA_A (5 up, 0 down); PMID 12410800, 19755416
- SAA2: ExTRI2, TRRUST, TFactS, DoRothEA_A (3 up, 0 down); PMID 8244997, 9570146, 15812237
- SAA3P: ExTRI2, TFactS (2 up, 0 down); PMID 19344698, 7959007
- SCD: GEREDB; PMID 17387171, 20352127
- SELP: ExTRI2; PMID 33744198
- SERPINA1: ExTRI2; PMID 36766839
- SERPINB2: ExTRI2 (3 up, 0 down); PMID 23472114, 29712774
- SESN2: ExTRI2 (4 up, 0 down); PMID 24947615, 32373191, 35260799, 18344994
- SFRP4: ExTRI2, GEREDB; PMID 12974383
- SFTPD (surfactant protein D): ExTRI2, TRRUST, TFactS, SIGNOR, DoRothEA_A (6 up, 0 down); PMID 11912209, 11596110
- SLC10A1 (solute carrier family 10 member 1): ExTRI2, TRRUST, TFactS, DoRothEA_A (3 up, 0 down); PMID 11031103, 14701722
- SLC16A3: ExTRI2 (2 up, 0 down); PMID 34671407, 37387995
- SLC19A1: HTRI, TRRUST, SIGNOR, GEREDB, DoRothEA_A (4 up, 0 down); PMID 15652157
- SLC20A2: ExTRI2; PMID 27812542
- SLC22A1: ExTRI2; PMID 24399729
- SLC25A15: ExTRI2; PMID 26663205
- SLC2A1: ExTRI2 (2 up, 0 down); PMID 34478711, 37081638
- SLC2A4 (solute carrier family 2 member 4): ExTRI2 (6 up, 0 down); PMID 12186946, 18486321, 9421462, 9514873, 26902408
- SLC40A1: ExTRI2; PMID 20727382
- SLC5A8: ExTRI2, TRRUST, SIGNOR, GEREDB (5 up, 0 down); PMID 20082847
- SLC6A2: ExTRI2, NTNU Curated; PMID 21883217
- SLC7A2: ExTRI2; PMID 10652239
- SLC9A1: ExTRI2, GOA (2 up, 0 down); PMID 8572170
- SMARCA2: ExTRI2, GEREDB, NTNU Curated (3 up, 0 down); PMID 18082132, 30946989
- SMOX (spermine oxidase): ExTRI2 (3 up, 0 down); PMID 27590852, 27433286
- SNAI1 (snail family transcriptional repressor 1): ExTRI2; PMID 26514342
- SNAI2: ExTRI2; PMID 26514342
- SNCA (synuclein alpha): ExTRI2, GEREDB (5 up, 2 down); PMID 15680548, 37614147, 31209363, 29051532, 32086435
- SNX27: ExTRI2; PMID 23524343
- SOCS1: ExTRI2 (2 up, 0 down); PMID 21292824, 27339399
- SOCS3: ExTRI2, GEREDB (4 up, 0 down); PMID 19423709, 21292824, 18195020, 14576184, 34103688
- SOD1: ExTRI2, GEREDB (3 up, 0 down); PMID 9426001, 37666292, 22510373
- SOD2: ExTRI2 (8 up, 0 down); PMID 16850160, 24248464, 9372929, 27071400
- SOD3: ExTRI2; PMID 15479564
- SOX2: ExTRI2 (2 up, 0 down); PMID 32189359, 29581460
- SOX6 (SRY-box transcription factor 6): ExTRI2, GEREDB, NTNU Curated (3 up, 0 down); PMID 17433257
- SPI1: ExTRI2, NTNU Curated; PMID 16352814
- SPP1: ExTRI2, GEREDB (8 up, 0 down); PMID 9885903, 18083936, 28114367, 29416593, 29420252, 27089830, 12837040, 19845957 and 1 more
- SPRED2: ExTRI2; PMID 36924774
- SPX: ExTRI2; PMID 31730796, 6552731
- SQSTM1: ExTRI2; PMID 37963021
- SREBF1: ExTRI2, SIGNOR (6 up, 0 down); PMID 22355693, 29187281, 19811452, 29952285, 34966163, 32701200
- SRPRB: ExTRI2; PMID 15924879
- SST: ExTRI2, TFactS (2 up, 0 down); PMID 7799950
- ST6GAL1: TFactS; PMID 1737800
- STAR: ExTRI2, HTRI, TRRUST, SIGNOR, NTNU Curated, DoRothEA_A (14 up, 1 down); PMID 18583320, 10473624, 11111087, 19150388, 10319323, 15059951, 10364248, 16682116 and 5 more
- STAT3: ExTRI2, NTNU Curated (4 up, 1 down); PMID 23097472, 23361365, 29899261, 30900255, 25238096
- STEAP4: ExTRI2 (2 up, 0 down); PMID 23262293
- TAC1: ExTRI2; PMID 16771829, 23626014
- TAS1R3: ExTRI2, GEREDB, NTNU Curated; PMID 17928076
- TBX21: ExTRI2; PMID 36130132
- TDO2 (tryptophan 2,3-dioxygenase): ExTRI2 (3 up, 0 down); PMID 32477324
- TFAM: ExTRI2 (2 up, 1 down); PMID 36674978, 32971400
- TFAP2A: ExTRI2, NTNU Curated (5 up, 0 down); PMID 10588870, 9421462, 32701200
- TGFB1: ExTRI2, TFactS, GEREDB (20 up, 0 down); PMID 16908841, 19014341, 33757572, 28435970, 24344329, 26670206, 29998198, 37649603
- TGFBR2: ExTRI2, NTNU Curated (5 up, 0 down); PMID 24284203, 27716259
- TIMP1: ExTRI2 (4 up, 0 down); PMID 23457635, 21281310
- TLR7: ExTRI2 (3 up, 0 down); PMID 35141864
- TLR8: ExTRI2; PMID 20829351
- TLR9: ExTRI2, GEREDB (4 up, 0 down); PMID 15294971, 24067965, 28151579
- TMIGD1: ExTRI2 (2 up, 0 down); PMID 37676196, 29515762
- TMUB1: ExTRI2 (3 up, 0 down); PMID 25109894
- TNC: ExTRI2; PMID 26522356
- TNF: ExTRI2, TRRUST, TFactS, CytReg, DoRothEA_A (39 up, 2 down); PMID 10629048, 9566900, 10748079, 10754326, 24012417, 19109189, 26114754, 22074460 and 28 more
- TNFAIP6: ExTRI2, HTRI, TRRUST, TFactS, SIGNOR, DoRothEA_A (12 up, 0 down); PMID 7876106, 7935377
- TNFRSF1A: ExTRI2, HTRI, NTNU Curated (6 up, 0 down); PMID 19523687, 20861254
- TNFRSF1B: ExTRI2; PMID 11576469
- TNFSF11: ExTRI2, HTRI, CytReg (20 up, 0 down); PMID 20225273, 25811130, 21465526, 30355436, 24753250, 30587688, 34605942
- TOP2A: ExTRI2; PMID 9379678
- TP53: ExTRI2, TFactS, NTNU Curated (10 up, 11 down); PMID 23564453, 24333671, 17244625, 16227626, 20501671, 20446924, 11733516, 19075931 and 8 more
- TRAF3IP2: ExTRI2; PMID 12759449
- TRIB1: ExTRI2; PMID 23741337, 28406482
- TRIB3: ExTRI2, GOA, NTNU Curated (13 up, 0 down); PMID 16949670, 19164449, 21203563, 34729304, 19304788, 17646392
- TRIM35: ExTRI2; PMID 20529561
- TRIM63: ExTRI2 (4 up, 0 down); PMID 21381078
- TRPC1: ExTRI2; PMID 32815315
- TRPC3: ExTRI2 (2 up, 0 down); PMID 36669577
- TRPV1: ExTRI2, NTNU Curated (3 up, 0 down); PMID 23018770
- UBQLN4: ExTRI2 (2 up, 0 down); PMID 34930912
- UCA1: ExTRI2 (4 up, 0 down); PMID 30376994, 30195762
- UCP1: ExTRI2, TFactS, GEREDB (6 up, 2 down); PMID 15762841, 19491401, 27461402, 17584738, 22902781
- UCP2: ExTRI2; PMID 33162463
- VDR: ExTRI2 (3 up, 0 down); PMID 15601867, 19897601, 18216322
- VEGFA: ExTRI2 (7 up, 1 down); PMID 30679486, 35593120, 28374767, 26566865, 27147263, 32215270, 30680681, 21480395 and 1 more
- VEGFC: ExTRI2; PMID 24048742
- WT1: ExTRI2 (3 up, 0 down); PMID 28977591, 28737171, 28105110
- XBP1 (X-box binding protein 1): ExTRI2, TRRUST, DoRothEA_A (6 up, 0 down); PMID 19717648, 19490910, 31748431
- XDH: ExTRI2, GEREDB (4 up, 0 down); PMID 16452486, 22245780, 37024752, 17276354
- YAP1: ExTRI2; PMID 36274941
- YY1: ExTRI2 (2 up, 0 down); PMID 16361417, 30587692
- ZEB2: ExTRI2; PMID 37432392, 35732734
- ZFP36 (ZFP36 zinc finger CCCH-type): ExTRI2; PMID 21292824

Repressed targets (164):
- APLN: ExTRI2; PMID 25052841
- MIR203A: ExTRI2 (0 up, 2 down); PMID 24994936
- UBR2: ExTRI2, NTNU Curated (6 up, 1 down); PMID 23568773, 30705122, 25539728
- ZC3H4: ExTRI2; PMID 37944732
- TERT: ExTRI2 (1 up, 2 down); PMID 23023397, 25043739, 24273171
- SFTPB: ExTRI2, NTNU Curated (1 up, 6 down); PMID 23590297, 21148742
- WNT6: ExTRI2 (0 up, 2 down); PMID 31061100
- MYO18B: ExTRI2 (1 up, 1 down); PMID 32704163
- ABCG1: ExTRI2; PMID 23159614
- PLK4: ExTRI2 (0 up, 2 down); PMID 31926341
- PSMD10: ExTRI2, NTNU Curated (0 up, 8 down); PMID 23172628
- APOBEC3G: ExTRI2; PMID 18809921
- BACH2: ExTRI2; PMID 28273455
- MIRLET7I: ExTRI2; PMID 19903813
- H2AX: ExTRI2; PMID 20086097
- ASS1: ExTRI2 (2 up, 1 down); PMID 35674458, 33979616
- S100B: ExTRI2 (2 up, 1 down); PMID 37925548
- CYP26A1: ExTRI2 (1 up, 1 down); PMID 35789854
- PRDM16: ExTRI2; PMID 22902781
- OCLN: ExTRI2; PMID 35910380
- RB1: ExTRI2 (0 up, 2 down); PMID 27663075
- SLC6A4 (solute carrier family 6 member 4): ExTRI2; PMID 26024595
- PIEZO1 (piezo type mechanosensitive ion channel component 1 (Er blood group)): ExTRI2 (0 up, 2 down); PMID 34722630
- IRS1: ExTRI2 (0 up, 2 down); PMID 10747954, 12456789
- FN1: ExTRI2; PMID 19047405, 26110898
- EFNA1: ExTRI2; PMID 35910380
- PRKCD: ExTRI2; PMID 17913887, 25150309
- DLX5 (distal-less homeobox 5): ExTRI2 (0 up, 6 down); PMID 30322210
- CLDN1: ExTRI2; PMID 35013251, 35910380
- ALOX5: ExTRI2; PMID 36401257
- CDK4: ExTRI2; PMID 25234309
- MMP12: ExTRI2; PMID 22503555
- CAT (catalase): ExTRI2 (1 up, 2 down); PMID 16223488, 26459835, 21737519, 18313715, 8855951
- MIA: ExTRI2, TFactS; PMID 18438857, 15722556
- FOXC2: ExTRI2; PMID 27819350
- WEE1: ExTRI2 (0 up, 2 down); PMID 30754676
- RIC8B: ExTRI2, NTNU Curated (0 up, 7 down); PMID 24585571, 21606199, 26729411
- CXCL10: ExTRI2 (1 up, 1 down); PMID 24257594, 30231487
- CASP7: ExTRI2; PMID 20979051
- CCL8: CytReg (0 up, 2 down); PMID 19801677
- CHEK1: ExTRI2; PMID 20086097
- PGR: ExTRI2 (0 up, 3 down); PMID 27663075, 29870755, 10707954, 24244176, 12456789, 21212137, 35717540
- ESR2: ExTRI2; PMID 29322786
- SENP2: ExTRI2; PMID 33864839
- IGFBP5: ExTRI2, NTNU Curated (1 up, 2 down); PMID 20583135, 12456789
- BAX: ExTRI2; PMID 28315329
- CCNB1: ExTRI2 (1 up, 1 down); PMID 10567581, 12556485
- GFER: HTRI, TRRUST, SIGNOR, DoRothEA_A (0 up, 5 down); PMID 20690902, 20382118
- THBS2: ExTRI2 (0 up, 3 down); PMID 27716259, 36728807
- CCNA2: ExTRI2 (1 up, 1 down); PMID 15368440, 12556485
- ANGPT1 (angiopoietin 1): ExTRI2; PMID 36943063
- MAP1LC3A: ExTRI2; PMID 30705122
- ATG5: ExTRI2; PMID 31686316
- PPARA: ExTRI2 (0 up, 4 down); PMID 17616429, 31958467, 17387171
- ZFPM1: ExTRI2; PMID 11018018
- IL13 (interleukin 13): ExTRI2, TRRUST, CytReg (1 up, 2 down); PMID 22981205
- NANOG: ExTRI2 (1 up, 1 down); PMID 32189359, 26773721
- GNRH1: ExTRI2 (1 up, 3 down); PMID 15004428, 27268078, 10674395, 27135215
- RIGI: ExTRI2 (0 up, 4 down); PMID 32092305
- RGN: ExTRI2, NTNU Curated (0 up, 2 down); PMID 18442420
- FAS: ExTRI2, NTNU Curated (2 up, 2 down); PMID 11473033, 7543095
- MYOG: ExTRI2; PMID 26709824
- TFF1: ExTRI2, GEREDB (0 up, 6 down); PMID 15777639, 36514982
- KLF4: ExTRI2, NTNU Curated (0 up, 2 down); PMID 18396140
- IFNG: ExTRI2, NTNU Curated (0 up, 3 down); PMID 11009091
- CIDEA: ExTRI2; PMID 22902781
- HGF: ExTRI2 (1 up, 1 down); PMID 9315634, 14647442, 36943063
- NR1H4: ExTRI2 (0 up, 3 down); PMID 36129029, 24273171, 25043739
- MIR145: ExTRI2, NTNU Curated (0 up, 10 down); PMID 22495929, 34792688, 32170633
- GPT: ExTRI2; PMID 15721291
- GFI1: ExTRI2; PMID 33958723
- MIR16-1: ExTRI2; PMID 33377640
- COL2A1: ExTRI2 (0 up, 5 down); PMID 24344131
- MIR181C: ExTRI2; PMID 31400158, 24789793
- ANGPT2: ExTRI2; PMID 36943063
- CSN2: ExTRI2, NTNU Curated (4 up, 3 down); PMID 11158330, 14976147, 11726661, 7491114, 21527503, 16772529, 11500913
- DGAT2: ExTRI2, NTNU Curated (3 up, 1 down); PMID 17504763, 22902781
- CYP2A6: ExTRI2, NTNU Curated (1 up, 2 down); PMID 15671201
- ATF4: ExTRI2, NTNU Curated (0 up, 6 down); PMID 22556424, 34039602
- HK2 (hexokinase 2): ExTRI2; PMID 22354042
- MYOD1: ExTRI2 (0 up, 3 down); PMID 25720496, 27923399
- SLC17A5: ExTRI2; PMID 15721291
- IL4R: ExTRI2; PMID 23813955
- CDH1: ExTRI2 (3 up, 4 down); PMID 24309469, 23955085, 26514342, 27178741, 34794427, 26522356
- INS: ExTRI2, NTNU Curated (0 up, 6 down); PMID 9353292, 21063109, 17620318, 19133313
- PAK6: ExTRI2 (0 up, 2 down); PMID 36272033
- LINC-PINT: ExTRI2 (0 up, 2 down); PMID 34160260
- YWHAE (tyrosine 3-monooxygenase/tryptophan 5-monooxygenase activation protein epsilon): ExTRI2 (1 up, 1 down); PMID 23266643, 17303761
- CYP19A1 (cytochrome P450 family 19 subfamily A member 1): ExTRI2, HTRI, TRRUST, TFactS, GEREDB, DoRothEA_A (4 up, 8 down); PMID 18182446, 11994385, 7635140, 8603036, 19221050, 7626451, 31996328, 21114983 and 2 more
- COL1A2: ExTRI2, NTNU Curated (1 up, 1 down); PMID 16331681
- NFKBIA: ExTRI2, GEREDB (0 up, 5 down); PMID 19733238
- FOXO1: ExTRI2; PMID 21602511
- CASP3: ExTRI2 (1 up, 1 down); PMID 32632701, 20979051
- WNT10B: ExTRI2, NTNU Curated (1 up, 1 down); PMID 21760632
- TP63: ExTRI2; PMID 25567987
- CTNNB1 (catenin beta 1): ExTRI2 (2 up, 3 down); PMID 26166436, 34930912, 12954078, 26514342
- HSPA7: ExTRI2, GEREDB (1 up, 4 down); PMID 11162511, 11866474
- HSPA5: ExTRI2 (0 up, 3 down); PMID 36401257, 19955657, 23251594
- MTOR: ExTRI2, NTNU Curated (0 up, 3 down); PMID 19439225
- CYP1A1: ExTRI2, GEREDB (2 up, 4 down); PMID 12941938, 21250977
- SERPINA6: ExTRI2 (0 up, 4 down); PMID 25335188
- IL12A: ExTRI2 (2 up, 1 down); PMID 11937564, 37717172
- DSPP: ExTRI2, GEREDB, NTNU Curated (1 up, 3 down); PMID 15308669
- MIR17HG: ExTRI2 (0 up, 2 down); PMID 26868909
- ATR: ExTRI2; PMID 20086097
- TJP1: ExTRI2; PMID 35910380
- RASA1: ExTRI2 (0 up, 2 down); PMID 25867276
- HTR1A: ExTRI2 (0 up, 3 down); PMID 31614865
- TBX1: ExTRI2; PMID 37331168
- EGFR: ExTRI2, NTNU Curated (1 up, 6 down); PMID 22496619, 27572958
- NR1H3: ExTRI2, NTNU Curated (0 up, 4 down); PMID 12054659, 22902781, 27072340
- NTN1: ExTRI2 (0 up, 4 down); PMID 32911010
- MDM2: ExTRI2; PMID 25720496, 16832342
- VIM: ExTRI2 (1 up, 1 down); PMID 34794427, 26522356
- MELTF: ExTRI2; PMID 16307770
- COL1A1: ExTRI2, NTNU Curated (1 up, 2 down); PMID 10796884, 16492136, 15598659
- MEN1: ExTRI2; PMID 31546150
- HSF1: ExTRI2, TRRUST (2 up, 1 down); PMID 11801594, 23055521, 11162511
- SLC2A2: ExTRI2, TFactS, GEREDB (0 up, 2 down); PMID 9806888, 24157454
- GSK3B: ExTRI2, GEREDB, NTNU Curated (1 up, 3 down); PMID 19398579, 34729304
- DPP3: ExTRI2, NTNU Curated (0 up, 4 down); PMID 24472318
- EZH2: ExTRI2 (1 up, 1 down); PMID 32178558
- ADAM17: ExTRI2 (5 up, 4 down); PMID 28646679, 25294851
- G6PC1: ExTRI2 (1 up, 1 down); PMID 10224054, 25043739, 9369482
- TINAG: NTNU Curated; PMID 19297554
- PPARD: ExTRI2 (1 up, 1 down); PMID 25523142, 16166081
- EGF: ExTRI2; PMID 20690902
- CYP7A1 (cytochrome P450 family 7 subfamily A member 1): ExTRI2, TFactS; PMID 27072340
- SIRT1: ExTRI2, NTNU Curated (1 up, 5 down); PMID 23564453, 21638299, 25043739
- CALR: ExTRI2; PMID 22024156
- EGR2: ExTRI2, NTNU Curated (1 up, 3 down); PMID 18396140, 30443252, 17254333
- EBP: ExTRI2; PMID 7501458
- BGN: ExTRI2; PMID 29581460
- ATM: ExTRI2; PMID 20086097
- CS: ExTRI2 (1 up, 1 down); PMID 21737519, 23782703
- ATF6: ExTRI2, GEREDB (1 up, 1 down); PMID 19955657, 31686316
- B3GLCT: ExTRI2; PMID 36728807
- CEBPD: ExTRI2 (1 up, 2 down); PMID 18092000, 29934339, 11145170
- CYP2B6: NTNU Curated; PMID 11994385
- ID4: ExTRI2; PMID 28143562
- CDC25B: ExTRI2; PMID 30754676
- IL2: ExTRI2, NTNU Curated (0 up, 5 down); PMID 11385624, 11009091, 10481452
- SMAD2: ExTRI2, GEREDB (2 up, 2 down); PMID 16120603, 25878769
- DCN: ExTRI2; PMID 29581460
- GPD1: NTNU Curated (0 up, 3 down); PMID 21584730
- CD200R1: ExTRI2, NTNU Curated (0 up, 5 down); PMID 22776069
- CIITA: NTNU Curated; PMID 17982082
- ELN: ExTRI2, NTNU Curated (0 up, 5 down); PMID 15814588, 12890646
- EIF2AK3: ExTRI2; PMID 36401257
- BDKRB2: ExTRI2; PMID 22818222
- DEFB4A: ExTRI2, GEREDB (1 up, 1 down); PMID 11781391, 15985221, 10837369, 26317211
- F2: ExTRI2; PMID 34387602
- SPINK5: ExTRI2 (0 up, 2 down); PMID 34387602
- TNFAIP3: ExTRI2; PMID 24023826, 27698734, 36199584
- CDCA7: ExTRI2; PMID 32178558
- CASP8: ExTRI2 (1 up, 1 down); PMID 17975479, 18159255, 20979051
- TOP1 (DNA topoisomerase I): TRRUST, TFactS, NTNU Curated, DoRothEA_A; PMID 8524227
- HMMR: ExTRI2 (3 up, 2 down); PMID 31822520, 31792079
- SCGB1A1 (secretoglobin family 1A member 1): ExTRI2, TFactS (1 up, 1 down); PMID 14500549, 22411169
- CCL4: ExTRI2, CytReg (3 up, 3 down); PMID 20702408, 24038085, 19109189, 25264740
- SERPINB6: GEREDB; PMID 8636096
- TFF3: ExTRI2, TRRUST (1 up, 1 down); PMID 12297725, 15177881, 32652877
- SOX9: ExTRI2 (1 up, 2 down); PMID 37172798, 24344131
- PGP: ExTRI2 (1 up, 1 down); PMID 25766403

Targets with no sign in the literature, given a positive sign by the database's default rules (163):
- SERPINA3 (serpin family A member 3): GEREDB; PMID 10594926
- HOXA5: ExTRI2; PMID 29439250
- HPGD: ExTRI2; PMID 21212137
- KLF9: ExTRI2; PMID 24220850
- SMAD3: TFactS
- MYB: ExTRI2; PMID 33958723
- PENK: ExTRI2; PMID 8506317
- PDYN (prodynorphin): ExTRI2; PMID 25177835
- STAT5B: ExTRI2; PMID 21542777
- CR2: ExTRI2, TRRUST; PMID 19487031
- GALR2: ExTRI2; PMID 31730796
- VLDLR: ExTRI2; PMID 10064725
- CDO1: ExTRI2; PMID 32055444
- THBS1: ExTRI2; PMID 27716259, 24917554, 36254052
- BST1: ExTRI2; PMID 9030974
- AMTN: ExTRI2; PMID 30761253
- GLIPR1: ExTRI2; PMID 26267319
- NOTCH2 (notch receptor 2): ExTRI2; PMID 27923399
- CSH1: ExTRI2, TRRUST; PMID 10855690, 21737519
- LYZ (lysozyme): ExTRI2; PMID 1730090
- CAMP: GEREDB; PMID 20560977
- APOH: ExTRI2; PMID 17854747
- WIPF1: ExTRI2; PMID 30510251
- MXD1: ExTRI2; PMID 18203738
- TRIM26: TFactS
- C1QTNF3: TFactS
- ANXA5: ExTRI2; PMID 9854034
- COMP: ExTRI2; PMID 26896926
- DPYD (dihydropyrimidine dehydrogenase): ExTRI2; PMID 37961517
- KRT5: ExTRI2; PMID 30335837
- CHAT: ExTRI2; PMID 12393272
- AOC1 (amine oxidase copper containing 1): ExTRI2; PMID 20668027
- ATP2A2: ExTRI2; PMID 28884444
- SLC7A5: ExTRI2; PMID 28581487
- MPO (myeloperoxidase): ExTRI2; PMID 26110898
- SMARCB1: ExTRI2; PMID 9468224
- SMAD5: ExTRI2; PMID 27716259
- HFE: ExTRI2; PMID 9931446
- PES1: ExTRI2; PMID 36775058
- CHAC1: ExTRI2; PMID 37772365, 25931127
- WAS: ExTRI2; PMID 30510251
- MKI67: ExTRI2; PMID 23744762
- GADD45G: ExTRI2, TRRUST, DoRothEA_A; PMID 11012671
- NINJ2: ExTRI2; PMID 34897030
- MTAP: ExTRI2; PMID 27433286
- TRIM2: ExTRI2; PMID 35672760
- TNFRSF8: ExTRI2; PMID 28581487
- ATF7: ExTRI2; PMID 34015936
- TWIST1: ExTRI2; PMID 37047623
- METTL1: ExTRI2; PMID 36895966
- GRIN2A: ExTRI2; PMID 35659510
- DDX21 (DExD-box helicase 21): ExTRI2; PMID 23741337
- AGMAT: ExTRI2; PMID 27433286
- VIP: TFactS
- UBC: ExTRI2; PMID 8917096
- CES4A: NTNU Curated; PMID 17433257
- AKAP10: ExTRI2; PMID 25664019
- TOM1: ExTRI2; PMID 11375506
- HSD3B2: ExTRI2; PMID 24635384
- CXCL2: ExTRI2; PMID 37717172
- ALOX5AP: HTRI; PMID 12571239
- ISYNA1: ExTRI2; PMID 12958187
- MARCO (macrophage receptor with collagenous structure): ExTRI2; PMID 25277143
- ALDH3A1: ExTRI2; PMID 10591537
- OLFML1: ExTRI2; PMID 29749505
- MEFV: TFactS, GEREDB; PMID 14514692
- TNIP1: ExTRI2; PMID 27698734
- IL22: ExTRI2; PMID 37857730
- MUC1: ExTRI2; PMID 28581487
- B3GNT2 (UDP-GlcNAc:betaGal beta-1,3-N-acetylglucosaminyltransferase 2): ExTRI2; PMID 33617351
- F8: TRRUST, TFactS, DoRothEA_A; PMID 10959692
- BCL11B: ExTRI2; PMID 30497506
- CCL1: HTRI; PMID 16864713
- IGHG3: TFactS
- HPX: ExTRI2, TFactS; PMID 2479021, 1725449
- IL11: ExTRI2; PMID 23097472
- HBB (hemoglobin subunit beta): ExTRI2, TRRUST; PMID 15833715
- ODC1 (ornithine decarboxylase 1): ExTRI2; PMID 14736879, 27433286
- CELF1: TFactS
- CETP: ExTRI2; PMID 10487481
- PDGFRA: GEREDB; PMID 9915775
- ESR1: ExTRI2; PMID 36326669
- QRSL1: ExTRI2; PMID 30587692, 29356241
- CSF1: ExTRI2; PMID 21895511
- LGALS1: ExTRI2; PMID 7818522
- PTN: ExTRI2; PMID 28657144
- MRGPRF: ExTRI2; PMID 16414987
- KRT14: ExTRI2; PMID 30335837
- PRSS22: ExTRI2; PMID 24980078
- IL3: TRRUST, TFactS, DoRothEA_A; PMID 10453008
- TCOF1 (treacle ribosome biogenesis factor 1): ExTRI2; PMID 18771418
- NFE2L2: ExTRI2; PMID 33219226
- GH1: ExTRI2; PMID 23782703
- GFPT1: ExTRI2; PMID 31019204
- GALR3 (galanin receptor 3): ExTRI2; PMID 31730796
- SMN1: ExTRI2, GEREDB; PMID 15361068
- A2M: ExTRI2; PMID 12223092, 14661739
- CCL11: ExTRI2; PMID 9299399
- MAD1L1: TRRUST; PMID 21345218
- GINS4: ExTRI2; PMID 30446701
- AKR1B10: ExTRI2; PMID 11145742
- OGN: ExTRI2; PMID 28383550
- CXCL5: ExTRI2; PMID 37717172
- KDM6B: ExTRI2; PMID 30135572
- PTPN13 (protein tyrosine phosphatase non-receptor type 13): ExTRI2, TRRUST, GEREDB; PMID 11696979
- CYP11A1: ExTRI2; PMID 24635384
- SRM (spermidine synthase): ExTRI2; PMID 27433286
- AREG: ExTRI2; PMID 21212137
- LAMC1: ExTRI2; PMID 21471197, 36254052
- SP7: ExTRI2; PMID 24891508
- UGT1A10: TFactS
- CCR1 (C-C motif chemokine receptor 1): ExTRI2; PMID 11466389
- VIPR1: ExTRI2; PMID 7708752
- MET: TFactS
- NR3C1: GEREDB; PMID 15870285
- SMAD6: ExTRI2; PMID 27716259
- CAV1: ExTRI2; PMID 33326659
- CD44: ExTRI2; PMID 20357818
- SLC5A5: ExTRI2; PMID 15785238
- HSPA4: ExTRI2; PMID 9880553, 10440232
- CPOX: ExTRI2; PMID 23686770
- NEUROD6: TFactS, GEREDB; PMID 17075921
- SDC1: ExTRI2; PMID 34790176
- SULF2: ExTRI2; PMID 30446701
- MIR138-2: ExTRI2; PMID 29136251
- GRIN2B: ExTRI2; PMID 35659510
- STAT5A: ExTRI2; PMID 21542777
- CD200 (CD200 molecule): ExTRI2, NTNU Curated; PMID 15955564, 19386363
- PRG2: TFactS
- SMAD4: TFactS
- FCGRT (Fc gamma receptor and transporter): ExTRI2; PMID 7538537, 26252948
- IL23R: ExTRI2; PMID 28088614
- VNN2: ExTRI2; PMID 30446701
- EREG: ExTRI2; PMID 21212137
- IL5RA: ExTRI2; PMID 21986312
- TCF12: ExTRI2; PMID 27716259
- MAPK14: ExTRI2; PMID 30497506
- AMD1: ExTRI2; PMID 27433286
- TRPV6: ExTRI2; PMID 34778726
- IDO1: ExTRI2; PMID 15684619
- AZIN1: ExTRI2; PMID 27433286
- BASP1: ExTRI2; PMID 25664019
- DLC1: TFactS
- CTNNBL1: ExTRI2; PMID 30446701
- AGT: ExTRI2; PMID 24191285
- SRF: ExTRI2; PMID 10085083
- IGHG1: TFactS
- TSC2: ExTRI2; PMID 30099761
- AGTR2: ExTRI2; PMID 8986458
- ABCC3: ExTRI2; PMID 17196161
- MAOA: ExTRI2; PMID 29956632
- BACE1: ExTRI2; PMID 34958873
- MSR1: ExTRI2; PMID 9743233
- PTX3: ExTRI2; PMID 7592730
- TSC22D1: ExTRI2; PMID 21448135
- CCL13: ExTRI2; PMID 10049733
- IL2RA (interleukin 2 receptor subunit alpha): ExTRI2; PMID 28581487, 23217119
- PLPP3: ExTRI2; PMID 25835000
- RUNX1T1: ExTRI2; PMID 27522676
- IFNB1: ExTRI2; PMID 33147208
- AQP2: ExTRI2; PMID 34308668
- NFKB1: ExTRI2, TFactS; PMID 25888547
- PRDM9 (PR/SET domain 9): ExTRI2; PMID 37579296
